Ortholog: uncharacterized protein
KEGG ortholog K09707

Functional classification
KEGG Orthology (KO) > Not Included in Pathway or Brite > Poorly characterized > Function unknown

Cross-references
COG: COG3603
